Category: 19p13.11
Organism: Homo sapiens
Source: CancerGeneCensus, chr band

Members (4):
1. CRTC1, ELL, JAK3, PIK3R2